Zacopride hydrochloride (USAN)
KEGG drug D06353

Properties
- Formula: C15H20ClN3O2. HCl. H2O
- Exact mass: 363.1116
- Mol weight: 364.26

Efficacy
- Anti-emetic, Prokinetic, Serotonin receptor antagonist

Pathways of the targets
- Serotonergic synapse (hsa04726)

Class
- Gastrointestinal agent
- DG01763  Propulsive
- DG01489  5-HT3-receptor antagonist
- DG01762  Antiemetic
- DG01783  Benzamide type antiemetic

Classification
- Drug groups > Gastrointestinal agent > DG01763  Propulsive
- Drug groups > Gastrointestinal agent > DG01489  5-HT3-receptor antagonist
- Drug groups > Gastrointestinal agent > DG01762  Antiemetic > DG01783  Benzamide type antiemetic
- Target-based classification of drugs > Ion channels > Ligand-gated ion channels > Serotonin > HTR3

Cross-references
- CAS: 99617-34-2
- PubChem: 47208010
- LigandBox: D06353
